9,10-Dimethyl-1,2-benzanthracene
Gallus gallus, Comparative Toxicogenomics Database, MeSH D015127

Interactions in context:
- 9,10-Dimethyl-1,2-benzanthracene binds to and results in increased activity of AR protein (PMID 33049310)
- 9,10-Dimethyl-1,2-benzanthracene binds to and results in increased activity of ESR1 protein (PMID 33049310)
